A drug

[Properties]
  Formula: C23H27N5O2
  Exact mass: 405.2165
  Mol weight: 405.49

[Efficacy]
  Platelet aggregation inhibitor, Thromboxane A2 (TXA2) receptor antagonist, Thromboxane A2 (TXA2) synthase inhibitor

[Targets]
  TBXA2R
  TBXAS1 (CYP5A1)

[Pathways of the targets]
  Platelet activation (hsa04611)

The drug described above: Terbogrel (USAN/INN)
KEGG drug D06077

[Classification]
  Target-based classification of drugs > G Protein-coupled receptors > Rhodopsin family > Thromboxane > TBXA2R
  Target-based classification of drugs > Enzymes > Isomerases (EC5) > Thromboxane-A synthase > TBXAS1 (CYP5A1)

[Cross-references]
  CAS: 149979-74-8
  PubChem: 47207735
  ChEBI: 177760
  LigandBox: D06077
  NIKKAJI: J943.175F
